MNXR200298: reaction in the MetaNetX namespace

Reaction: S-adenosyl-L-homocysteine + diphosphate + a [SimA NRPS]-intermediate 3 + 2 H(+) + AMP = L-leucine + S-adenosyl-L-methionine + a [SimA NRPS]-intermediate 2 + ATP
Mass and charge balanced.
Compounds:
- S-adenosyl-L-homocysteine (MNXM1102167; chebi:57856), C14H20N6O5S, charge 0, SMILES NC1=NC=NC2=C1N=CN2[C@@H]1O[C@H](CSCC[C@H]([NH3+])C(=O)[O-])[C@@H](O)[C@H]1O
- diphosphate (MNXM11; chebi:33019), HO7P2, charge -3, SMILES [H]OP(=O)([O-])OP(=O)([O-])[O-]
- a [SimA NRPS]-intermediate 3 (MNXM1563116; metacycM:SimA-Intermediate-3), C31H57N6O11PS*2, charge 0, SMILES [*]N[C@@H](COP(=O)([O-])OCC(C)(C)[C@@H](O)C(=O)NCCC(=O)NCCSC(=O)[C@H](CC(C)C)N(C)C(=O)[C@H](CC(C)C)N(C)C(=O)[C@@H](C)[NH3+])C([*])=O
- H(+) (MNXM1; mnx:PROTON), H, charge 1, SMILES [H+]
- AMP (MNXM728294; chebi:456215), C10H12N5O7P, charge -2, SMILES NC1=NC=NC2=C1N=CN2[C@@H]1O[C@H](COP(=O)([O-])[O-])[C@@H](O)[C@H]1O
- L-leucine (MNXM1106761; chebi:57427), C6H13NO2, charge 0, SMILES CC(C)C[C@H]([NH3+])C(=O)[O-]
- S-adenosyl-L-methionine (MNXM1363767; chebi:59789), C15H23N6O5S, charge 1, SMILES C[S+](CC[C@H]([NH3+])C(=O)[O-])C[C@H]1O[C@@H](N2C=NC3=C2N=CN=C3N)[C@H](O)[C@@H]1O
- a [SimA NRPS]-intermediate 2 (MNXM1563115; metacycM:SimA-Intermediate-2), C24H44N5O10PS*2, charge 0, SMILES [*]N[C@@H](COP(=O)([O-])OCC(C)(C)[C@@H](O)C(=O)NCCC(=O)NCCSC(=O)[C@H](CC(C)C)N(C)C(=O)[C@@H](C)[NH3+])C([*])=O
- ATP (MNXM3; chebi:30616), C10H12N5O13P3, charge -4, SMILES NC1=NC=NC2=C1N=CN2[C@@H]1O[C@H](COP(=O)([O-])OP(=O)([O-])OP(=O)([O-])[O-])[C@@H](O)[C@H]1O
EC numbers: 6.2.1

The same reaction in each source database:
- MetaCyc RXN-23797: ATP + L-leucine + S-adenosyl-L-methionine + a [SimA NRPS]-intermediate 2 => a [SimA NRPS]-intermediate 3 + AMP + diphosphate + S-adenosyl-L-homocysteine + 2 H+
